Automatic matches of the figure's words to Homo sapiens gene names (unchecked): CDC25A, CDC25C, CDK2

Caption: Regulation of Cdc25A by Chk1. Throughout the cell division cycle, Cdc25A is continually being phosphorylated by Chk1 to promote its turnover. Ionizing radiation activates a pathway that targets phosphorylated Cdc25A for complete destruction. The anticancer agent UCN-01 abrogates G2 checkpoint function by inhibiting Chk1 to deregulate the Cdc25A pathway and by inhibiting kinases other than Chk1 to deregulate the Cdc25C pathway ().
Paper: Disruption of the checkpoint kinase 1/cell division cycle 25A pathway abrogates ionizing radiation-induced S and G2 checkpoints. Hui Zhao, et al. Proc Natl Acad Sci U S A. 2002 Nov 12;99(23):14795-14800. PMC137498, F6
Pathway figure: Regulation of Cdc25A by Chk1
